Mesenchymal stromal cells (MSCs) and colorectal cancer: a troublesome twosome for the anti-tumour immune response?
Mesenchymal stromal cells (MSCs) and colorectal cancer: a troublesome twosome for the anti-tumour immune response?. Grace O'Malley, et al. Oncotarget. 2016 Sep 13;7(37):60752-60774. PMC5312417, F2

MSCs have been demonstrated to exert direct effects upon tumour cells via secretion of factors like plasminogen activator inhibitor (PAI)-1, interleukin (IL)-6 and neuregulin (NRG)1, or by activation of the human epidermal growth factor receptor (HER)2/3 receptor. The result of this signalling is activation of a number of pathways in the tumour, the net result of which is tumour promotion. Activation of HER2/3 leads to an increased invasive and metastatic capacity in the tumour via the phosphatidylinositol-4,5-bisphosphate 3-kinase (PI3K) and Akt signalling pathway. A similar effect on invasion and metastasis results from MSC-induced increases in Notch1 and CD44 signalling in colon tumour cells. Additionally, MSCs can induce phospho-signal transducer and activator of transcription (STAT)3 signalling in tumour cells which has been described as important in the initiation of tumourigenesis. Finally MSC induced increases in hypoxia-inducible factor (HIF)-1α, vascular endothelial growth factor (VEGF) and endothelin (ET)-1 can either directly, or indirectly via actions by tumour cells upon healthy endothelial cells, induce tumour angiogenesis, another important factor in increasing the growth and progression of tumours both by providing a means for the tumour to travel to distant sites, and delivering nutrients essential for the survival of the tumour.

Possible Mus musculus genes, matched automatically to the figure's text: Nrg1, Hif1a, Cd44
